Organism: Prochlorococcus marinus (strain MIT 9215)

Sub-pathway: isopentenyl diphosphate from 1-deoxy-D-xylulose 5-phosphate
Step 2 of 6: 2-C-methyl-D-erythritol 4-phosphate cytidylyltransferase, gene ispD (P9215_05341), UniProt A8G3G9, EC 2.7.7.60
  2-C-methyl-D-erythritol 4-phosphate + CTP + H(+) = 4-CDP-2-C-methyl-D-erythritol + diphosphate [RHEA:13429]
  Evidence for the pathway: by sequence model
Step 3 of 6: 4-diphosphocytidyl-2-C-methyl-D-erythritol kinase, gene ispE (P9215_09581), UniProt A8G4P2, EC 2.7.1.148
  4-CDP-2-C-methyl-D-erythritol + ATP = 4-CDP-2-C-methyl-D-erythritol 2-phosphate + ADP + H(+) [RHEA:18437]
  Function: Catalyzes the phosphorylation of the position 2 hydroxy group of 4-diphosphocytidyl-2C-methyl-D-erythritol.
  Evidence for the pathway: by sequence model
Step 4 of 6: 2-C-methyl-D-erythritol 2,4-cyclodiphosphate synthase, gene ispF (P9215_15051), UniProt A8G687, EC 4.6.1.12
  4-CDP-2-C-methyl-D-erythritol 2-phosphate = 2-C-methyl-D-erythritol 2,4-cyclic diphosphate + CMP [RHEA:23864]
  Cofactors: a divalent metal cation
  Function: Involved in the biosynthesis of isopentenyl diphosphate (IPP) and dimethylallyl diphosphate (DMAPP), two major building blocks of isoprenoid compounds. Catalyzes the conversion of 4-diphosphocytidyl-2-C-methyl-D-erythritol 2-phosphate (CDP-ME2P) to 2-C-methyl-D-erythritol 2,4-cyclodiphosphate (ME-CPP) with a corresponding release of cytidine 5-monophosphate (CMP).
  Evidence for the pathway: by sequence model

Pathway: isopentenyl diphosphate biosynthesis via DXP pathway (isoprenoid biosynthesis) in Prochlorococcus marinus (strain MIT 9215).
